L-Methionine (cpd00060) in ModelSEED biochemistry (part 1 of 2)

formula C5H11NO2S, charge 0, mass 149.0; SMILES CSCC[C@H]([NH3+])C(=O)[O-]; InChIKey FFEARJCKVFRZRR-BYPYZUCNSA-N

Synonyms: (2S)-2-ammonio-4-(methylsulfanyl)butanoate; (2S)-2-azaniumyl-4-(methylsulfanyl)butanoate; L-2-Amino-4methylthiobutyric acid; L-met; Methionine; met; methionine

KEGG C00073; MetaCyc MET; ChEBI 57844; BiGG met__L

Formed in:
- S-Adenosyl-L-methionine + Homocysteine <=> S-Adenosyl-homocysteine + L-Methionine + H+ (rxn00452, EC 2.1.1.10)
- MTTL + O-Acetyl-L-homoserine => Acetate + L-Methionine + H+ (rxn00453, EC 2.5.1.49, 4.2.99.10)
- H2O + N-Formyl-L-methionine => Formate + L-Methionine (rxn00455, EC 3.5.1.31)
- Homocysteine + 5-Methyltetrahydrofolate => L-Methionine + Tetrahydrofolate (rxn00693, EC 2.1.1.13)
- Homocysteine + BET => L-Methionine + Dimethylglycine (rxn02028, EC 2.1.1.5)
- Homocysteine + Dimethylsulfonioacetate <=> L-Methionine + H+ + S-Methylthioglycolate (rxn02901, EC 2.1.1.3)
- Homocysteine + 5-Methyltetrahydropteroyltri-L-glutamate => L-Methionine + Tetrahydropteroyltri-L-glutamate (rxn03052, EC 2.1.1.14)
- 2 S-Adenosyl-L-methionine + CoproporphyrinogenIII <=> 2 CO2 + 2 L-Methionine + ProtoporphyrinogenIX + 2 5'-Deoxyadenosine (rxn04704, EC 1.3.98.3, 1.3.99.22)
- L-Glutamate + 4-methylthio 2-oxobutyrate <=> 2-Oxoglutarate + L-Methionine (rxn05108, EC 2.6.1.5, 2.6.1.57)
- H2O [inside] + ATP [inside] + L-Methionine [outside] => ADP [inside] + Phosphate [inside] + L-Methionine [inside] + H+ [inside] (rxn05219, EC 3.6.3.22)
- L-Methionine [inside] + H+ [outside] <=> L-Methionine [outside] + H+ [inside] (rxn05615)
- H2O + Aminoacyl-L-methionine <=> L-Methionine (rxn05885, EC 3.4.13.12)
- 2 S-Adenosyl-L-methionine + S + Dethiobiotin <=> 2 L-Methionine + BIOT + 2 5'-Deoxyadenosine (rxn05927, EC 2.8.1.6, 2.8.1.6-)
- S-Adenosyl-L-methionine + Dihydroflavodoxin + [Formate C-acetyltransferase]-glycine <=> L-Methionine + 5'-Deoxyadenosine + Flavodoxin semiquinone + [Formate C-acetyltransferase]-glycin-2-yl radical (rxn06768, EC 1.97.1.4)
- 2 S-Adenosyl-L-methionine + 2 H2S + Protein N6-(octanoyl)lysine <=> 2 L-Methionine + 2 H+ + 2 5'-Deoxyadenosine + Protein N6-(lipoyl)lysine (rxn07581, EC 2.8.1.8)
- 2 S-Adenosyl-L-methionine + 2 S + Octanoyl-ACP <=> 2 L-Methionine + 2 5'-Deoxyadenosine + Lipoyl-ACP (rxn07582, EC 2.8.1.8)
- S-Adenosyl-L-methionine + S + Dethiobiotin => L-Methionine + H+ + BIOT + 5'-Deoxyadenosine (rxn08180, EC 2.8.1.6)
- Homocysteine + S-Methyl-L-methionine <=> 2 L-Methionine + H+ (rxn08703, EC 2.1.1.10)
- trdrd + L-Methionine Sulfoxide <=> H2O + L-Methionine + trdox (rxn08918, EC 1.8.4.5)
- trdrd + L-methionine-R-sulfoxide <=> H2O + L-Methionine + trdox (rxn08919)
- L-Methionine [inside] <=> L-Methionine [outside] (rxn08920)
- L-Methionine [outside] + H+ [outside] <=> L-Methionine [inside] + H+ [inside] (rxn09672)
- trdrd + L-methionine R-oxide <=> H2O + L-Methionine + trdox (rxn09940)
- MTTL + O-Succinyl-L-homoserine => Succinate + L-Methionine + H+ (rxn09948, EC 4.2.99.9)
- L-Aspartate + 4-methylthio 2-oxobutyrate <=> Oxaloacetate + L-Methionine (rxn09950)
- L-Glutamine + 2 H+ + 4-methylthio 2-oxobutyrate <=> L-Glutamate + L-Methionine (rxn10944)
- L-Phenylalanine + 4-methylthio 2-oxobutyrate <=> L-Methionine + Phenylpyruvate (rxn11200, EC 2.6.1.28)
- L-Tryptophan + 4-methylthio 2-oxobutyrate => L-Methionine + p-hydroxyphenylpyruvate (rxn11204)
- L-Tyrosine + 4-methylthio 2-oxobutyrate <=> L-Methionine + p-hydroxyphenylpyruvate (rxn11208, EC 2.6.1.5)
- 2 S-Adenosyl-L-methionine + Octanoyl-ACP <=> 2 L-Methionine + 2 5'-Deoxyadenosine + Lipoyl-ACP (rxn12336)
- H2O + Gly-Met <=> Glycine + L-Methionine (rxn12635, EC 3.4.13.18)
- H2O + H+ + met-L-ala-L <=> L-Alanine + L-Methionine (rxn12636)
- 2 S-Adenosyl-L-methionine + L-Cysteine + Dethiobiotin <=> L-Alanine + 2 L-Methionine + BIOT + 2 Deoxyadenosine (rxn13428)
- 2 NADPH + 2 S-Adenosyl-L-methionine + CoproporphyrinogenIII + 2 ferrodoxin (oxidized form 4:2) <=> 2 NADP + 2 CO2 + 2 L-Methionine + 2 H+ + ProtoporphyrinogenIX + 2 5'-Deoxyadenosine + 2 ferrodoxin (reduced form 4:2) (rxn13682)
- L-Phenylalanine + 4-methylthio 2-oxobutyrate <=> L-Methionine + 2-oxo-3-p-tolylpropanate (rxn13915)
- L-Tyrosine + 4-methylthio 2-oxobutyrate <=> L-Methionine + 3-(4-hydroxyphenyl)-2-oxopropanoate (rxn13916)
- L-Glutamine + 4-methylthio 2-oxobutyrate <=> L-Methionine + 4-carbamoyl-2-oxobutanate (rxn13917)
- 2 S-Adenosyl-L-methionine + 2 S + Protein N6-(octanoyl)lysine <=> 2 L-Methionine + 2 5'-Deoxyadenosine + Protein N6-(lipoyl)lysine (rxn14033, EC 2.8.1.8)
- 2 S-Adenosyl-L-methionine + S + Dethiobiotin + 2 e- <=> 2 L-Methionine + BIOT + 2 5'-Deoxyadenosine (rxn14045, EC 2.8.1.6)
- S-Adenosyl-L-methionine + e- + Methylcobalamin + N-Adpt <=> L-Methionine + Vitamin B12r + 5'-Deoxyadenosine + N-Acetylphinothricin (rxn14047)
- S-Adenosyl-L-methionine + e- + Methylcobalamin + N-Acetyldemethylphosphinothricin tripeptide <=> L-Methionine + Vitamin B12r + 5'-Deoxyadenosine + N-Acetylbialaphos (rxn14352)
- S-Adenosyl-L-methionine + 2-Hydroxyethylphosphonate + e- + Methylcobalamin <=> L-Methionine + Vitamin B12r + 5'-Deoxyadenosine + 2-Hydroxypropylphosphonate (rxn14364)
- S-Adenosyl-L-methionine + 2-Deoxy-scyllo-inosamine => L-Methionine + H+ + 5'-Deoxyadenosine + 2-Deoxy-3-keto-scyllo-inosamine (rxn15847, EC 1.1.-.-, 1.1.99.-)
- 4-methylthio 2-oxobutyrate + Se-Methylselenocysteine <=> L-Methionine + Methylselenopyruvate (rxn16214, EC 2.6.1.-)
- H2O + 2 S-Adenosyl-L-methionine + p-hydroxyphenylpyruvate + 4--1-D-Ribitylamino-5-aminouracil => NH3 + 2 L-Methionine + 2 H+ + Oxalate + 2 5'-Deoxyadenosine + 7,8-didemethyl-8-hydroxy-5-deazariboflavin (rxn16233, EC 2.5.1.77)
- S-Adenosyl-L-methionine + F- <=> L-Methionine + 5'-Deoxy-5'-fluoroadenosine (rxn16481, EC 2.5.1.63)
- S-Adenosyl-L-methionine + Cl- <=> L-Methionine + 5-Deoxy-5-chloroadenosine (rxn16483, EC 2.5.1.94)
- 2 S-Adenosyl-L-methionine + L-Cysteine + Dethiobiotin => L-Alanine + 2 L-Methionine + BIOT + 2 5'-Deoxyadenosine (rxn17731, EC 2.8.1.6)
- 2 S-Adenosyl-L-methionine [inside] + L-Cysteine [outside] + Dethiobiotin [inside] + Sulfurated-Sulfur-Acceptors [inside] <=> L-Alanine [outside] + 2 L-Methionine [inside] + BIOT [inside] + 2 5'-Deoxyadenosine [inside] + Unsulfurated-Sulfur-Acceptors [inside] (rxn17732, EC 2.8.1.6)
- H2O + Protein-With-N-Terminal-Met <=> L-Methionine + H+ + Peptides (rxn18031, EC 3.4.11.18)
- H2O + Dipeptides-With-Met-Amino <=> L-Methionine + Amino-Acids-20 (rxn18038, EC 3.4.13.12)
- H2O + met-ala <=> L-Alanine + L-Methionine (rxn18039, EC 3.4.13.18)
- Homocysteine + 5-Methyltetrahydropteroyltri-L-glutamate => L-Methionine + tetrahydropteroyl tri-L-glutamate (rxn19900, EC 2.1.1.14)
- S-Adenosyl-L-methionine + AIR => Formate + L-Methionine + 2 H+ + CO + 4-Amino-5-phosphomethyl-2-methylpyrimidine + 5'-Deoxyadenosine (rxn20643, EC 4.1.99.17)
- S-Adenosyl-L-methionine + Ribonuc-tri-P-reductases-inactive <=> L-Methionine + 5'-Deoxyadenosine + Ribonuc-tri-P-reductases-active (rxn20792, EC 1.97.1.-)
- S-Adenosyl-L-methionine + L-Tyrosine + Donor-H2 <=> L-Methionine + 2 H+ + p-Cresol + 5'-Deoxyadenosine + Iminoglycine + Acceptor (rxn21631, EC 4.1.99.19)
- 2 S-Adenosyl-L-methionine + 23S-rRNA-adenine-2503 <=> S-Adenosyl-homocysteine + L-Methionine + 5'-Deoxyadenosine + 23S-rRNA-2-methyladenine2503 (rxn21969, EC 2.1.1.192)
- 2 S-Adenosyl-L-methionine + 23S-rRNA-adenine-2503 <=> S-Adenosyl-homocysteine + L-Methionine + 5'-Deoxyadenosine + 23S-rRNA-8-methyladenine2503 (rxn22928, EC 2.1.1.224)
- S-Adenosyl-L-methionine + dTDP-4-amino-4,6-dideoxy-D-glucose + Donor-H2 <=> NH3 + L-Methionine + H+ + 5'-Deoxyadenosine + Acceptor + dTDP-3-oxo-3,4,6-trideoxy-alpha-D-glucopyranose (rxn23169, EC 4.3.1.-, 4.3.1.30)
- S-Adenosyl-L-methionine + tRNA-with-7-aminomethyl-7-deazaguanine <=> L-Methionine + H+ + Adenine + tRNAs-containing-epoxy-quenosine (rxn25988, EC 2.4.99.-, 2.4.99.17)
- 2 S-Adenosyl-L-methionine + N-6-isopentyl adenosine-37 tRNA + Sulfurated-Sulfur-Acceptors <=> S-Adenosyl-homocysteine + L-Methionine + H+ + 5'-Deoxyadenosine + 2-methylthio-N-6-isopentyl adenosine-37 tRNA + Unsulfurated-Sulfur-Acceptors (rxn26095, EC 2.8.1.-)
- S-Adenosyl-L-methionine + 2 H+ + 6-Carboxy-5,6,7,8-tetrahydropterin => NH3 + L-Methionine + 5'-Deoxyadenosine + 7-Carboxy-7-carbaguanine (rxn26438, EC 4.3.99.-)
- S-Adenosyl-L-methionine + H+ + PRPn <=> L-Methionine + Methane + 5'-Deoxyadenosine + 5-phospho-alpha-D-ribosyl 1,2-cyclic phosphate (rxn26459)
- 2 S-Adenosyl-L-methionine + 2 H2S + Octanoylated-domains <=> 2 L-Methionine + 2 H+ + 2 5'-Deoxyadenosine + Lipoyl-Protein-N6-lipoyllysine (rxn26483, EC 2.8.1.8)
- S-Adenosyl-L-methionine + Formate-acetyltransferase-glycine + Reduced-flavodoxins <=> L-Methionine + H+ + 5'-Deoxyadenosine + Flavodoxins-Semiquinones + Formate-acetyltrans-glycine-radical (rxn27281, EC 1.97.1.4)
- S-Adenosyl-L-methionine + Reduced-flavodoxins + PYRUVFORMLY-INACTIVE-CPLX <=> L-Methionine + 5'-Deoxyadenosine + Oxidized-flavodoxins + PYRUVFORMLY-CPLX (rxn27492, EC 1.97.1.4)
- 2 S-Adenosyl-L-methionine + 3 S + Protein-6-N-octanoyl-lysine <=> 2 L-Methionine + 2 5'-Deoxyadenosine + Protein-6-N-lipoyl-lysine (rxn27532, EC 2.8.1.8)
- 4-methylthio 2-oxobutyrate + Amino-Acids-20 <=> L-Methionine + Keto-Acid (rxn28133, EC 2.6.1.5)
- H2O + gly-L-met <=> Glycine + L-Methionine (rxn30244)
- H2O + L-met-L-ala <=> L-Alanine + L-Methionine (rxn30247)
- S-Adenosyl-L-methionine + CoproporphyrinogenIII <=> 2 CO2 + L-Methionine + H+ + ProtoporphyrinogenIX + 5'-Deoxyadenosine (rxn31515)
- S-Adenosyl-L-methionine + 2 S + Protein N6-(octanoyl)lysine <=> L-Methionine + H+ + 5'-Deoxyadenosine + Protein N6-(lipoyl)lysine (rxn31528)
- S-Adenosyl-L-methionine + 2 S + Octanoyl-ACP <=> L-Methionine + H+ + 5'-Deoxyadenosine + Lipoyl-ACP (rxn31529)
- 2 S-Adenosyl-L-methionine + Dethiobiotin + S-donor <=> 2 L-Methionine + 2 H+ + BIOT + 2 5'-Deoxyadenosine (rxn32031, EC 2.8.1.6)
- 5-Methyltetrahydrofolate + Homocysteine => L-Methionine + Tetrahydrofolate (rxn33979, EC 2.1.1.13)
- H2O + N-Acetylmethionine <=> Acetate + L-Methionine (rxn36656, EC 3.5.1.14)
- Ornithine + 4-methylthio 2-oxobutyrate <=> L-Methionine + L-Glutamate5-semialdehyde (rxn38905, EC 2.6.1.13)
- 2 S-Adenosyl-L-methionine + 2 H+ + Dethiobiotin + 2 e- + S-donor <=> 2 L-Methionine + BIOT + 2 5'-Deoxyadenosine (rxn39281)
- 2 S-Adenosyl-L-methionine + Protein N6-(octanoyl)lysine + 2 S-donor <=> 2 L-Methionine + 2 5'-Deoxyadenosine + Protein N6-(lipoyl)lysine (rxn39856)
- 2 S-Adenosyl-L-methionine + Octanoyl-ACP + 2 S-donor <=> 2 L-Methionine + 2 5'-Deoxyadenosine + Lipoyl-ACP (rxn39857)
- S-Adenosyl-L-methionine + Dehypoxanthine futalosine => L-Methionine + H+ + 5'-Deoxyadenosine + Cyclic de-hypoxanthine futalosine (rxn39912, EC 1.21.98.1, 1.21.99.2)
- S-Adenosyl-L-methionine + L-Tyrosine + AH2 <=> L-Methionine + p-Cresol + 5'-Deoxyadenosine + A + Iminoglycine (rxn40101)
- S-Methyl-L-methionine + Selenocysteine <=> L-Methionine + H+ + Se-Methylselenocysteine (rxn40228, EC 1.1.1.124, 1.1.1.138)
- S-Adenosyl-L-methionine + Pyruvate + rRNA containing N1-methylguanine <=> H2O + CO2 + L-Methionine + 5'-Deoxyadenosine + 4-Demethylwyosine in tRNA(Phe) (rxn40321, EC 4.1.3.44)
- 2 S-Adenosyl-L-methionine + tRNA containing 6-isopentenyladenosine + S-donor <=> S-Adenosyl-homocysteine + L-Methionine + 5'-Deoxyadenosine + 2-Methylthio-N6-dimethylallyladenine in tRNA (rxn40391, EC 2.8.4.3)
- S-Adenosyl-L-methionine + tRNA containing 6-isopentenyladenosine + S-donor <=> L-Methionine + 5'-Deoxyadenosine + 2-Thio-N6-dimethylallyladenine in tRNA (rxn40392)
- 2 S-Adenosyl-L-methionine + S-donor + N6-L-Threonylcarbamoyladenine in tRNA <=> S-Adenosyl-homocysteine + L-Methionine + 5'-Deoxyadenosine + 2-Methylthio-N6-L-threonylcarbamoyladenine in tRNA (rxn40395, EC 2.8.4.5)
- S-Adenosyl-L-methionine + S-donor + N6-L-Threonylcarbamoyladenine in tRNA <=> L-Methionine + 5'-Deoxyadenosine + 2-Thio-N6-L-threonylcarbamoyladenine in tRNA (rxn40396)
- 2 S-Adenosyl-L-methionine + Peptide L-aspartate + S-donor <=> S-Adenosyl-homocysteine + L-Methionine + 5'-Deoxyadenosine + [Ribosomal protein S12]-3-methylthioaspartate (rxn40398, EC 2.8.4.4)
- S-Adenosyl-L-methionine + Peptide L-aspartate + S-donor <=> L-Methionine + 5'-Deoxyadenosine + [Ribosomal protein S12]-3-thioaspartate (rxn40399)
- H2O + S-Adenosyl-L-methionine + 3-[(1-Carboxyvinyl)oxy]benzoate => L-Methionine + H+ + H2CO3 + 6-amino-6-deoxyfutalosine (rxn40411, EC 2.5.1.120)
- S-Adenosyl-L-methionine + 13(1)-Hydroxy-Mg-protoporphyrin IX 13-monomethyl ester <=> L-Methionine + H+ + 5'-Deoxyadenosine + 13(1)-Oxo-Mg-protoporphyrin IX 13-monomethyl ester (rxn40559)
- H2O + S-Adenosyl-L-methionine + (31R)-8-ethyl-12-methylbacteriochlorophyllide c <=> L-Methionine + H+ + 5'-Deoxyadenosine + (31R)-8-ethyl-71-12-methylbacteriochlorophyllide c (rxn40675)
- H2O + S-Adenosyl-L-methionine + (31R)-8,12-diethyl-71-hydroxybacteriochlorophyllide c <=> L-Methionine + H+ + 5'-Deoxyadenosine + (31R)-8,12-diethyl-71,71-dihydroxybacteriochlorophyllide c (rxn40823)
- H2O + L-methionyl-L-valyl-Protein <=> L-Methionine + N-terminal-L-valine (rxn40848, EC 3.4.11.18)
- S-Adenosyl-L-methionine + Donor-H2 + alpha-D-ribose-1-[N-(phosphonomethyl)glycine] 5-phosphate <=> L-Methionine + Sarcosine + 5'-Deoxyadenosine + Acceptor + 5-phospho-alpha-D-ribosyl 1,2-cyclic phosphate (rxn40853, EC 4.7.1.1)
- H2O + S-Adenosyl-L-methionine + 12-ethyl-71-hydroxy-8-propylbacteriochlorophyllide c <=> L-Methionine + H+ + 5'-Deoxyadenosine + 12-ethyl-71,71-dihydroxy-8-propylbacteriochlorophyllide c (rxn40940)
- H2O + 2 S-Adenosyl-L-methionine + 12-ethyl-8-isobutylbacteriochlorophyllide c <=> 2 L-Methionine + 2 H+ + 2 5'-Deoxyadenosine + 12-ethyl-8-isobutylbacteriochlorophyllide e (rxn41030, EC 1.17.98.2)
- S-Adenosyl-L-methionine + Choline-trimethylamine-lyase <=> L-Methionine + 5'-Deoxyadenosine + Activated-choline-trimethylamine-lyase (rxn41048)
- 2 S-Adenosyl-L-methionine + Heme + 5 H+ + 2 Reduced-flavodoxins <=> S-Adenosyl-homocysteine + L-Methionine + 5'-Deoxyadenosine + Fe+2 + 2 Oxidized-flavodoxins + (4Z,10Z,14E)-8,12-bis(2-carboxyethyl)-3,7,13,18-tetramethyl-1,2,17-trivinyl-23,24-dihydrobilin (rxn41383, EC 2.1.1.342)
- L-Glutamine + 4-methylthio 2-oxobutyrate <=> L-Methionine + 2-Oxoglutaramate (rxn41389, EC 2.6.1.ag)
- 2 S-Adenosyl-L-methionine + Octanoylated-Gcv-H + 2 Reduced-2Fe-2S-Ferredoxins + 2 Sulfurated-Sulfur-Acceptors <=> 2 L-Methionine + 2 H+ + 2 5'-Deoxyadenosine + 2 Oxidized-2Fe-2S-Ferredoxins + PROTEIN-LIPOYLLYSINE + 2 Unsulfurated-Sulfur-Acceptors (rxn41513, EC 2.8.1.8)
- H2O + 2 S-Adenosyl-L-methionine + CPD-18867 <=> 2 L-Methionine + 2 H+ + 2 5'-Deoxyadenosine + Chlorophyllide-e (rxn41667)
- S-Adenosyl-L-methionine + AIR + Donor-H2 <=> Phosphate + NH3 + Formate + L-Methionine + 2 H+ + 5'-Deoxyadenosine + Acceptor + 1H-benzimidazol-5-ol (rxn41668, EC 4.1.99.23)
- 2 S-Adenosyl-L-methionine + 2-Demethylmenaquinone 8 + Reduced-flavodoxins <=> S-Adenosyl-homocysteine + L-Methionine + 5'-Deoxyadenosine + Oxidized-flavodoxins + 2-demethyl-8-methylmenaquinone-8 (rxn41820, EC 2.1.1.gk)
- 2 S-Adenosyl-L-methionine + 2 Donor-H2 + 12,18-didecarboxysiroheme <=> 2 Acetate + 2 L-Methionine + 2 H+ + 2 5'-Deoxyadenosine + 2 Acceptor + Fe-coproporphyrin III (rxn41877)
- 2 S-Adenosyl-L-methionine + 7 H+ + Octanoylated-domains + 2 Reduced-ferredoxins + Fe4S4-Cluster-Protein <=> 2 L-Methionine + 2 H2S + 2 5'-Deoxyadenosine + 4 Fe+2 + Dihydro-Lipoyl-Proteins + 2 Oxidized-ferredoxins + Iron-Sulfur-Cluster-Scaffold-Proteins (rxn42083)
- H2O + S-Adenosyl-L-methionine + 7-hydroxy-bacteriochlorophyllide-d <=> L-Methionine + H+ + 5'-Deoxyadenosine + 7-dihydroxy-bacteriochlorophyllide-d (rxn42273)
- S-Adenosyl-L-methionine + L-Tyrosine + 4--1-D-Ribitylamino-5-aminouracil => L-Methionine + H+ + 5'-Deoxyadenosine + Iminoglycine + 5-amino-5-(4-hydroxybenzyl)-6-(D-ribitylimino)-5,6-dihydrouracil (rxn42355, EC 2.5.1.147)
- NADPH + S-Adenosyl-L-methionine + L-Tyrosine => NADP + L-Methionine + p-Cresol + 5'-Deoxyadenosine + Iminoglycine (rxn42709, EC 4.1.99.19)
- 2 S-Adenosyl-L-methionine + 2 Reduced-2Fe-2S-Ferredoxins + 2 Sulfurated-Sulfur-Acceptors + a-pyruvate-dehydrogenase-E2-protein-Nsup <=> 2 L-Methionine + 2 H+ + 2 5'-Deoxyadenosine + 2 Oxidized-2Fe-2S-Ferredoxins + Pyruvate-dehydrogenase-lipoate + 2 Unsulfurated-Sulfur-Acceptors (rxn42726)
- H2O + Protein-With-N-Terminal-Met <=> L-Methionine + N-Terminal amino acid (rxn42794)
- H2O + S-Adenosyl-L-methionine + 12-ethyl-71-hydroxy-8-isobutylbacteriochlorophyllide c <=> L-Methionine + H+ + 5'-Deoxyadenosine + 12-ethyl-71,71-dihydroxy-8-isobutylbacteriochlorophyllide c (rxn42828)
- 2 S-Adenosyl-L-methionine + 3 H+ + 2 Reduced-flavodoxins + cytosyl-beta-D-glucuronate <=> CO2 + 2 L-Methionine + 2 5'-Deoxyadenosine + 2 Oxidized-flavodoxins + cytosyl-alpha-L-arabinopyranose (rxn42837)
- S-Adenosyl-L-methionine + Dethiobiotin + 2 Reduced-2Fe-2S-Ferredoxins + Sulfurated-Sulfur-Acceptors <=> L-Methionine + 5'-Deoxyadenosine + 9-mercaptodesthiobiotin + 2 Oxidized-2Fe-2S-Ferredoxins + Unsulfurated-Sulfur-Acceptors (rxn42847)
- 2 S-Adenosyl-L-methionine + 16S-rRNA-adenine1408 + 2 Reduced-2Fe-2S-Ferredoxins <=> S-Adenosyl-homocysteine + L-Methionine + 5'-Deoxyadenosine + 23S-rRNA-2-O-methyladenosine1067 + 2 Oxidized-2Fe-2S-Ferredoxins (rxn43069)
- S-Adenosyl-L-methionine + PRPn + Donor-H2 <=> L-Methionine + H+ + Methane + 5'-Deoxyadenosine + Acceptor + 5-phospho-alpha-D-ribosyl 1,2-cyclic phosphate (rxn43120)
- 2 S-Adenosyl-L-methionine + N-Adpt + Donor-H2 <=> S-Adenosyl-homocysteine + L-Methionine + 2 H+ + 5'-Deoxyadenosine + N-Acetylphinothricin + Acceptor (rxn43220, EC 2.1.1.326)
- S-Adenosyl-L-methionine + 13(1)-Oxo-Mg-protoporphyrin IX 13-monomethyl ester <=> L-Methionine + H+ + 5'-Deoxyadenosine + Divinylprotochlorophyllide (rxn43329)
- S-Adenosyl-L-methionine + 5-amino-5-(4-hydroxybenzyl)-6-(D-ribitylimino)-5,6-dihydrouracil => NH3 + L-Methionine + 5'-Deoxyadenosine + 7,8-didemethyl-8-hydroxy-5-deazariboflavin (rxn43368, EC 4.3.1.32)
- S-Adenosyl-L-methionine + Diploptene + Donor-H2 <=> L-Methionine + H+ + Acceptor + LMPR04000012 (rxn43433)
- H2O + L-methionyl-L-alanyl-Protein <=> L-Methionine + N-terminal-L-alanine (rxn43566)
- 2 S-Adenosyl-L-methionine + 2 Reduced-2Fe-2S-Ferredoxins + 2 Sulfurated-Sulfur-Acceptors + a-2-oxoglutarate-dehydrogenase-E2-protei <=> 2 L-Methionine + 2 H+ + 2 5'-Deoxyadenosine + 2 Oxidized-2Fe-2S-Ferredoxins + Oxo-glutarate-dehydrogenase-lipoyl + 2 Unsulfurated-Sulfur-Acceptors (rxn43697)
- 2 S-Adenosyl-L-methionine + Donor-H2 + Protein-L-Aspartates + Sulfurated-Sulfur-Acceptors <=> S-Adenosyl-homocysteine + L-Methionine + 2 H+ + 5'-Deoxyadenosine + Acceptor + Unsulfurated-Sulfur-Acceptors + Ribosomal-protein-S12-3-methylthio-Asp89 (rxn43933, EC 2.8.4.4)
- 2 S-Adenosyl-L-methionine + Fe-coproporphyrin III => 2 CO2 + Heme + 2 L-Methionine + 2 5'-Deoxyadenosine (rxn44157, EC 1.3.98.M2)
- 2 S-Adenosyl-L-methionine + 6-hydroxymethyl dihydropterin + 2 5,10-Methylenetetrahydromethanopterin + Donor-H2 + 2 Lact-Coa <=> 2 L-Methionine + 2 5'-Deoxyadenosine + 2 7,8-Dihydromethanopterin + Acceptor + 2 Inactive-lactyl-Coa-dehydratases + 2-amino-6-[1-hydroxyethyl]-7-methyl-7,8-dihydropterin (rxn44185)
- 2 S-Adenosyl-L-methionine + Donor-H2 + Sulfurated-Sulfur-Acceptors + N6-L-threonylcarbamoyladenine37-tRNAs <=> S-Adenosyl-homocysteine + L-Methionine + 2 H+ + 5'-Deoxyadenosine + Acceptor + Unsulfurated-Sulfur-Acceptors + 2-MT-N6-L-THR-carbamoyladenine37-tRNAs (rxn44273, EC 2.8.4.5)
- H2O + S-Adenosyl-L-methionine <=> L-Methionine + H+ + Adenosine (rxn44344, EC 3.13.1.8)
- H2O + S-Adenosyl-L-methionine + 12-ethyl-8-isobutylbacteriochlorophyllide c <=> L-Methionine + H+ + 5'-Deoxyadenosine + 12-ethyl-71-hydroxy-8-isobutylbacteriochlorophyllide c (rxn44388)
- H2O + S-Adenosyl-L-methionine + (31R)-8,12-diethylbacteriochlorophyllide c <=> L-Methionine + H+ + 5'-Deoxyadenosine + (31R)-8,12-diethyl-71-hydroxybacteriochlorophyllide c (rxn44418)
- 2 S-Adenosyl-L-methionine + Donor-H2 + 2-hydroxyethylphosphonate-CMP <=> S-Adenosyl-homocysteine + L-Methionine + 2 H+ + 5'-Deoxyadenosine + Acceptor + 2-hydroxyprophylphosphonate-CMP (rxn44579, EC 2.1.1.308)
- S-Adenosyl-L-methionine + 9-mercaptodesthiobiotin => L-Methionine + H+ + BIOT + 5'-Deoxyadenosine (rxn44707)
- S-Adenosyl-L-methionine + Pyruvate + tRNA containing N1-methylguanine <=> H2O + CO2 + L-Methionine + 5'-Deoxyadenosine + tRNAPhe-Containing-4-demethylwyosine-37 (rxn44895, EC 4.1.3.44)
- S-Adenosyl-L-methionine + Homocysteine => L-Methionine + H+ (rxn45088, EC 2.1.1.10)
- Homocysteine + 5-METHYL-THF-GLU-N <=> L-Methionine + THF-GLU-N (rxn45139, EC 2.1.1.13)
- 2 S-Adenosyl-L-methionine + N-acetyl-demethyl-PTT + Donor-H2 <=> S-Adenosyl-homocysteine + L-Methionine + 2 H+ + 5'-Deoxyadenosine + Acceptor + N-acetyl-PTT (rxn45176)
- 2 S-Adenosyl-L-methionine + Demethylmenaquinones + Reduced-flavodoxins <=> S-Adenosyl-homocysteine + L-Methionine + 5'-Deoxyadenosine + Oxidized-flavodoxins + 8-Methyldemethylmenaquinones (rxn45192)
- H2O + S-Adenosyl-L-methionine + CPD-18867 <=> L-Methionine + H+ + 5'-Deoxyadenosine + 7-hydroxy-bacteriochlorophyllide-c (rxn45322)
- H2O + L-methionyl-L-seryl-Protein <=> L-Methionine + N-terminal-L-Serine (rxn45376)
- S-Adenosyl-L-methionine + GTP + Donor-H2 <=> L-Methionine + H+ + 5'-Deoxyadenosine + Acceptor + (8S)-3',8-cyclo-7,8-dihydroguanosine 5'-triphosphate (rxn45425, EC 4.1.99.22)
- H2O + S-Adenosyl-L-methionine + 7-hydroxy-bacteriochlorophyllide-c <=> L-Methionine + H+ + 5'-Deoxyadenosine + 7-dihydroxy-bacteriochlorophyllide-c (rxn45465)
- 2 S-Adenosyl-L-methionine + H+ + Reduced-ferredoxins + Sulfurated-Sulfur-Acceptors + NifB-with-K-cluster <=> S-Adenosyl-homocysteine + L-Methionine + 5'-Deoxyadenosine + Oxidized-ferredoxins + Unsulfurated-Sulfur-Acceptors + NifB-with-L-cluster (rxn45743)
- H2O + L-methionyl-L-cysteinyl-Protein <=> L-Methionine + N-terminal-L-cysteine (rxn45905)
- 2 S-Adenosyl-L-methionine + Donor-H2 + N-6-isopentyl adenosine-37 tRNA + Sulfurated-Sulfur-Acceptors <=> S-Adenosyl-homocysteine + L-Methionine + 2 H+ + 5'-Deoxyadenosine + Acceptor + ms2i6A + Unsulfurated-Sulfur-Acceptors (rxn45948, EC 2.8.4.3)
- H2O + S-Adenosyl-L-methionine + Bacteriochlorophyllide-d <=> L-Methionine + H+ + 5'-Deoxyadenosine + 7-hydroxy-bacteriochlorophyllide-d (rxn46157)
- 2 S-Adenosyl-L-methionine + Dethiobiotin + 2 Reduced-2Fe-2S-Ferredoxins + Sulfurated-Sulfur-Acceptors <=> 2 L-Methionine + H+ + BIOT + 2 5'-Deoxyadenosine + 2 Oxidized-2Fe-2S-Ferredoxins + Unsulfurated-Sulfur-Acceptors (rxn46205, EC 2.8.1.6)
- H2O + S-Adenosyl-L-methionine + 12-ethyl-8-propylbacteriochlorophyllide c <=> L-Methionine + H+ + 5'-Deoxyadenosine + 12-ethyl-71-hydroxy-8-propylbacteriochlorophyllide c (rxn46222)
- S-Adenosyl-L-methionine + PqqA-Proteins <=> L-Methionine + H+ + 5'-Deoxyadenosine + PqqA-Proteins-with-linked-Glu-Tyr (rxn46443, EC 1.21.98.4)
- 2 S-Adenosyl-L-methionine + 23S-rRNA-adenine-2503 + 2 Reduced-2Fe-2S-Ferredoxins <=> S-Adenosyl-homocysteine + L-Methionine + 5'-Deoxyadenosine + 23S-rRNA-8-methyladenine2503 + 2 Oxidized-2Fe-2S-Ferredoxins (rxn46475, EC 2.1.1.224)